TBX15: pathway-derived functional interactions
Reactome functional interaction network. Organism: Homo sapiens.

- TBX15 is acted on by [expression control] EP300, NANOG, SP1, SUZ12, TCF12.